Organism: Gallus gallus
Source: miRTarBase
Content: experimentally tested microRNA to target interactions; genes are those of the organism named

Repressed targets with strong evidence (1):
- CTNNB1 (catenin beta 1): Immunohistochemistry, In situ hybridization, Luciferase reporter assay, qRT-PCR; PMID 24055276

microRNA: gga-miR-217-5p
